An enzyme

Reaction
- 2-(acetamidomethylene)succinate + 2 H2O = acetate + succinate semialdehyde + NH3 + CO2

Reactions in KEGG
- Amide + H2O <=> Carboxylate + Ammonia (R06134)
- 2-(Acetamidomethylene)succinate + 2 H2O <=> Acetate + Succinate semialdehyde + Ammonia + CO2 (R01649)

Substrates
- 2-(acetamidomethylene)succinate; H2O

Products
- acetate; succinate semialdehyde; NH3; CO2

Pathways
- Vitamin B6 metabolism (map00750)
- Microbial metabolism in diverse environments (map01120)

This enzyme is 2-(acetamidomethylene)succinate hydrolase.
EC 3.5.1.29
Class: Hydrolases > Acting on carbon-nitrogen bonds, other than peptide bonds > In linear amides
Systematic name: 2-(acetamidomethylene)succinate amidohydrolase (deaminating, decarboxylating)
Also called: alpha-(N-acetylaminomethylene)succinic acid hydrolase

Comment
- Involved in the degradation of pyridoxin in Pseudomonas.

Orthologs
- 2-(acetamidomethylene)succinate hydrolase (K18614)

History
- EC 3.5.1.29 created 1972

References
- Huynh MS and Snell EE. Enzymes of vitamin B6 degradation. Purification and properties of two N-acetylamidohydrolases. J Biol Chem 260:2379-83 (1985) PMID:3972793
- Nyns EJ et al. The bacterial oxidation of vitamin B6. 8. Enzymatic breakdown of alpha-(N-acetylaminomethylene) succinic acid. J Biol Chem 244:2601-5 (1969) PMID:5769993
